Peroxisome Proliferators
Homo sapiens, Comparative Toxicogenomics Database, MeSH D020025

Interactions in context:
- Peroxisome Proliferators metabolite binds to and results in decreased activity of GSTA1 protein (PMID 10542059)
